Ethanol yield improvement in Saccharomyces cerevisiae GPD2 Delta FPS1 Delta ADH2 Delta DLD3 Delta mutant and molecular mechanism exploration based on the metabolic flux and transcriptomics approaches
Ethanol yield improvement in Saccharomyces cerevisiae GPD2 Delta FPS1 Delta ADH2 Delta DLD3 Delta mutant and molecular mechanism exploration based on the metabolic flux and transcriptomics approaches. Peizhou Yang, et al. Microb Cell Fact. 2022;21:160. PMC9375381, F11

Pathway of S. cerevisiae GPD2 Delta FPS1 Delta ADH2 Delta DLD3 Delta mutant construction by the CRISPR-Cas9 approach

Text mining of the figure suggests these Homo sapiens genes: GPD2
